Reaction: S-adenosyl-L-homocysteine (MNXM1102167) + 5'-deoxyadenosine (MNXM1103313) + (5S)-C-methyl-L-arginyl-[methyl-coenzyme M reductase] (MNXM1563225) + A (MNXM35) + L-methionine (MNXM738804) = AH2 (MNXM1105763) + 2 S-adenosyl-L-methionine (MNXM1363767) + L-arginyl-[methyl-coenzyme M reductase] (MNXM1563224)
Not balanced or not checked.
Compounds:
- S-adenosyl-L-homocysteine (MNXM1102167; chebi:57856), C14H20N6O5S, charge 0, SMILES NC1=NC=NC2=C1N=CN2[C@@H]1O[C@H](CSCC[C@H]([NH3+])C(=O)[O-])[C@@H](O)[C@H]1O
- 5'-deoxyadenosine (MNXM1103313; chebi:17319), C10H13N5O3, charge 0, SMILES C[C@H]1O[C@@H](N2C=NC3=C2N=CN=C3N)[C@H](O)[C@@H]1O
- (5S)-C-methyl-L-arginyl-[methyl-coenzyme M reductase] (MNXM1563225; rheaG:16953)
- A (MNXM35; chebi:13193), H4*, charge 0, SMILES [H][*]([H])([H])[H]
- L-methionine (MNXM738804; chebi:57844), C5H11NO2S, charge 0, SMILES CSCC[C@H]([NH3+])C(=O)[O-]
- AH2 (MNXM1105763; chebi:17499), H4*, charge 0, SMILES [H][*]([H])([H])[H]
- S-adenosyl-L-methionine (MNXM1363767; chebi:59789), C15H23N6O5S, charge 1, SMILES C[S+](CC[C@H]([NH3+])C(=O)[O-])C[C@H]1O[C@@H](N2C=NC3=C2N=CN=C3N)[C@H](O)[C@@H]1O
- L-arginyl-[methyl-coenzyme M reductase] (MNXM1563224; rheaG:16952)

The same reaction in each source database:
- Rhea: L-arginyl-[methyl-coenzyme M reductase] + AH2 + 2 S-adenosyl-L-methionine = (5S)-C-methyl-L-arginyl-[methyl-coenzyme M reductase] + 5'-deoxyadenosine + L-methionine + A + S-adenosyl-L-homocysteine + 2 H(+)

Names: [methyl coenzyme M reductase]-L-arginine C-5-methyltransferase
EC numbers: 2.1.1.379 ([methyl coenzyme M reductase]-L-arginine C-5-methyltransferase)
Source identifiers: Rhea 66028
MetaNetX MNXR200840
